HrcA regulon
Bacillus pumilus SAFR-032, RegPrecise 3

Biological process: Heat shock response
Effector: Heat shock
Regulator family: HrcA
Regulator locus tag: BPUM_2282
Regulog: HrcA - Bacillales
Regulator type: Transcription factor
Regulation mode: repressor
Size: 5 genes in 2 operons
Method: comparative genomics reconstruction; positions are relative to the first gene's start codon

Regulated operons:
- hrcA-grpE-dnaK. Site: TTAGCACTCGTTGAAAGAGAGTGCTAA at -41 (score 7.5). Genes: hrcA (BPUM_2282): Heat-inducible transcription repressor HrcA; grpE (BPUM_2281): Heat shock protein GrpE; dnaK (BPUM_2280): Chaperone protein DnaK.
- groES-groEL. Site: TTAGCACTCACTGGTGATGAGTGCTAA at -65 (score 7.5). Genes: groES (BPUM_0534): Co-chaperonin GroES (HSP10 family); groEL (BPUM_0535): Chaperonin GroEL (HSP60 family).
